Muscle Amino Acid and Adenine Nucleotide Metabolism during Exercise and in Liver Cirrhosis: Speculations on How to Reduce the Harmful Effects of Ammonia
Muscle Amino Acid and Adenine Nucleotide Metabolism during Exercise and in Liver Cirrhosis: Speculations on How to Reduce the Harmful Effects of Ammonia. Milan Holeček. Metabolites. 2022 Oct;12(10):971. PMC9611132, F4

Ammonia and amino acid metabolism in muscles during exercise. Ammonia synthesis increases due to the enhanced turnover of adenine nucleotides. The main pathway of ammonia detoxification in muscles is glutamine synthesis. Increased glycolysis and CAC activity are essential for an adequate supply of α-KG and subsequent glutamate and glutamine synthesis. ASCT1 (alanine, serine, cysteine, and threonine carrier 1); BCAA, branched-chain amino acids; BCA-CoA, branched-chain acyl-CoA; BCKA, branched-chain keto acids; CAC, citric acid cycle; FA, fatty acids; LAT1 (large neutral amino acid transporter 1); OA, oxaloacetate; X-ag (transporter for aspartate and glutamate).
